A drug

Properties:
* Type: Monoclonal antibody

Efficacy:
* Antiasthmatic, Urticaria therapeutic agent, Mediator release inhibitor, Anti-IgE antibody

Diseases:
* Asthma

Targets:
* FCER1A

Pathways of the targets:
* Fc epsilon RI signaling pathway (hsa04664)
* Asthma (hsa05310)

The drug described above: Omalizumab (USAN/INN)
KEGG drug D05251
Also called: Omalizumab (genetical recombination) (JAN); Omalizumab (genetical recombination) [Omalizumab biosimilar 1] (JAN); Xolair (TN)

Classification:
* Anatomical Therapeutic Chemical (ATC) classification > R RESPIRATORY SYSTEM > R03 DRUGS FOR OBSTRUCTIVE AIRWAY DISEASES > R03D OTHER SYSTEMIC DRUGS FOR OBSTRUCTIVE AIRWAY DISEASES > R03DX Other systemic drugs for obstructive airway diseases > R03DX05 Omalizumab
* USP drug classification > Immunological Agents > Immunological Agents, Other > Immunological Agents, Miscellaneous > Omalizumab
* Therapeutic category of drugs in Japan > 2  Agents affecting individual organs > 22  Respiratory organ agents > 229  Miscellaneous > 2290  Miscellaneous
* Therapeutic category of drugs in Japan > 4  Agents affecting cellular function > 44  Allergic agents > 449  Miscellaneous > 4490  Miscellaneous
* Target-based classification of drugs > Not elsewhere classified > Organismal systems > Immune system > FCER1A
* New drug approvals in Europe [br08329.html] > European public assessment reports (EPAR) authorised medicine
* New drug approvals in Japan [br08318.html] > Drugs with new active ingredients

Comment:
* Treatment of asthuma, nasal polyps, and chronic idiopathic urticaria
* Therapeutic category: 2290 4490
* ATC code: R03DX05
* Product: D05251<JP/US>

Cross-references:
* CAS: 242138-07-4
* PubChem: 47206967
* J-GLOBAL: J2.104.950F
